Fatty acid biosynthesis in Mycobacterium tuberculosis H37Rv
Subsystem of iEK1008, a genome-scale metabolic model of Mycobacterium tuberculosis H37Rv. It holds 1 reaction and 15 genes.

1. MNXR87026
   10 1,2-Diacyl-sn-glycerol + Arachidyl coenzyme A + Hexacosanoyl CoA n C260CoA + Nonadecan-1-ol-CoA + Pentadecanoyl-CoA + 2 Palmitoyl-CoA (n-C16:0CoA) + 3 Stearoyl-CoA (n-C18:0CoA) => 10 CoA + 10 Triacylglycerol  (cytosol)
   Genes: tgs1 or tgs2 or tgs3 or tgs4 or Rv0221 or Rv0895 or Rv1425 or Rv1760 or Rv2285 or Rv2484c or Rv3087 or Rv3233c or Rv3371 or Rv3480c or Rv3740c